MNXR173661: Geranylgeraniol,NADPH:oxygen oxidoreductase (18-hydroxylating)

Reaction: (2E,6E,10E)-geranylgeraniol + H(+) + O2 + NADPH = plaunotol + NADP(+) + H2O
Mass and charge balanced.
Compounds:
- (2E,6E,10E)-geranylgeraniol (MNXM1101171; chebi:46762), C20H34O, charge 0, SMILES CC(C)=CCC/C(C)=C/CC/C(C)=C/CC/C(C)=C/CO
- H(+) (MNXM1; mnx:PROTON), H, charge 1, SMILES [H+]
- O2 (MNXM735438; chebi:15379), O2, charge 0, SMILES O=O
- NADPH (MNXM738702; chebi:57783), C21H26N7O17P3, charge -4, SMILES NC(=O)C1=CN([C@@H]2O[C@H](COP(=O)([O-])OP(=O)([O-])OC[C@H]3O[C@@H](N4C=NC5=C4N=CN=C5N)[C@H](OP(=O)([O-])[O-])[C@@H]3O)[C@@H](O)[C@H]2O)C=CC1
- plaunotol (MNXM5278; chebi:32023), C20H34O2, charge 0, SMILES CC(C)=CCC/C(C)=C/CC/C(=C/CC/C(C)=C/CO)CO
- NADP(+) (MNXM5; chebi:58349), C21H25N7O17P3, charge -3, SMILES NC(=O)C1=CC=C[N+]([C@@H]2O[C@H](COP(=O)([O-])OP(=O)([O-])OC[C@H]3O[C@@H](N4C=NC5=C4N=CN=C5N)[C@H](OP(=O)([O-])[O-])[C@@H]3O)[C@@H](O)[C@H]2O)=C1
- H2O (WATER; mnx:WATER), H2O, charge 0, SMILES [H]O[H]
EC numbers: 1.14.13.110 (Transferred entry: 1.14.14.146)

The same reaction in each source database:
- ModelSEED rxn15986 (Geranylgeraniol,NADPH:oxygen oxidoreductase (18-hydroxylating); GGOH-18-hydroxylase; R09122; geranylgeraniol 18-hydroxylase; geranylgeraniol,NADPH:oxygen oxidoreductase (18-hydroxylating)): NADPH + O2 + H+ + Geranylgeraniol = H2O + NADP + Plaunotol
